# surface composition regulator
KEGG ortholog K22720
Symbol: glgS

Genes in model organisms
  Escherichia coli K-12 MG1655: glgS
